Participants:
- 3-iodo-L-thyronine [3-iodo-L-thyronine zwitterion]: CHEBI:232627; formula C15H14INO4, charge 0; SMILES [NH3+][C@@H](Cc1ccc(Oc2ccc(O)cc2)c(I)c1)C(=O)[O-]
- iodide: CHEBI:16382; formula I, charge -1; SMILES [I-]
- A [hydrogen acceptor]: CHEBI:13193; formula R, charge 0; SMILES *
- H(+) [hydron]: CHEBI:15378; formula H, charge 1; SMILES [H+]
- 3,5-diiodo-L-thyronine [3,5-diiodo-L-thyronine zwitterion]: CHEBI:232626; formula C15H13I2NO4, charge 0; SMILES [NH3+][C@@H](Cc1cc(I)c(Oc2ccc(O)cc2)c(I)c1)C(=O)[O-]
- AH2 [hydrogen donor]: CHEBI:17499; formula H2R, charge 0; SMILES [H]*[H]
Reaction SMILES (left to right): [NH3+][C@@H](CC1=CC=C(OC2=CC=C(O)C=C2)C(I)=C1)C(=O)[O-].[I-].*.[H+]>>[NH3+][C@@H](CC1=CC(I)=C(OC2=CC=C(O)C=C2)C(I)=C1)C(=O)[O-].[H]*[H]
Status: approved, chemically balanced.

Enzymes curated in Swiss-Prot (20 proteins, 14 organisms):
- Homo sapiens (Human): DIO1, Type I iodothyronine deiodinase (P49895; physiological direction right-to-left; by similarity); DIO3, Thyroxine 5-deiodinase (P55073; physiological direction right-to-left; experimental; PMID:18821722)
- Mus musculus (Mouse): Dio1, Type I iodothyronine deiodinase (Q61153; physiological direction right-to-left; experimental; PMID:18821722); Dio3, Thyroxine 5-deiodinase (Q91ZI8; physiological direction right-to-left; by similarity)
- Aquarana catesbeiana (American bullfrog) (Rana catesbeiana): dio3, Thyroxine 5-deiodinase (P49898; physiological direction right-to-left; by similarity)
- Bos taurus (Bovine): DIO3, Thyroxine 5-deiodinase (Q5I3B1; physiological direction right-to-left; by similarity)
- Canis lupus familiaris (Dog) (Canis familiaris): DIO1, Type I iodothyronine deiodinase (P49894; physiological direction right-to-left; by similarity)
- Felis catus (Cat) (Felis silvestris catus): DIO1, Type I iodothyronine deiodinase (Q6V915; physiological direction right-to-left; by similarity)
- Gallus gallus (Chicken): DIO1, Type I iodothyronine deiodinase (O42411; physiological direction right-to-left; by similarity); DIO3, Thyroxine 5-deiodinase (O42412; physiological direction right-to-left; by similarity)
- Oryctolagus cuniculus (Rabbit): DIO1, Type I iodothyronine deiodinase (A4GT88; physiological direction right-to-left; by similarity)
- Ovis aries (Sheep): DIO3, Thyroxine 5-deiodinase (Q6DN07; physiological direction right-to-left; by similarity)
- Rattus norvegicus (Rat): Dio1, Type I iodothyronine deiodinase (P24389; physiological direction right-to-left; by similarity); Dio3, Thyroxine 5-deiodinase (P49897; physiological direction right-to-left; by similarity)
- Sparus aurata (Gilthead sea bream): dio3, Thyroxine 5-deiodinase (A7YD35; physiological direction right-to-left; by similarity)
- Suncus murinus (Asian house shrew) (Musk shrew): DIO1, Type I iodothyronine deiodinase (Q95N00; physiological direction right-to-left; by similarity)
- Sus scrofa (Pig): DIO3, Thyroxine 5-deiodinase (Q6QN11; physiological direction right-to-left; by similarity); DIO1, Type I iodothyronine deiodinase (Q6QN13; physiological direction right-to-left; by similarity)
- Xenopus laevis (African clawed frog): dio3, Thyroxine 5-deiodinase (P49899; physiological direction right-to-left; by similarity); dio1, Type I iodothyronine deiodinase (Q2QEI3; physiological direction right-to-left; by similarity)

Literature: PMID:7053997

These participants make up RHEA:82895: 3-iodo-L-thyronine + iodide + A + H(+) = 3,5-diiodo-L-thyronine + AH2
Cross-references: MetaCyc RXN-12035
